Organism: Polynucleobacter necessarius subsp. necessarius (strain STIR1)

Sub-pathway: L-homocysteine from S-adenosyl-L-homocysteine
Step 1 of 1: Adenosylhomocysteinase, gene ahcY (Pnec_1718), UniProt B1XSH8, EC 3.13.2.1
  S-adenosyl-L-homocysteine + H2O = L-homocysteine + adenosine [RHEA:21708]
  Cofactors: NAD(+)
  Location: Cytoplasm
  Evidence for the pathway: by sequence model

Pathway: L-homocysteine biosynthesis (amino-acid biosynthesis) in Polynucleobacter necessarius subsp. necessarius (strain STIR1).
